dibenzoylmethane (cpd23516) in ModelSEED biochemistry

formula C15H12O6, charge 0, mass 304.0; SMILES O=C(CC(=O)c1c(O)cc(O)cc1O)c1ccc(O)cc1; InChIKey LYBOINSLCFYPDG-UHFFFAOYSA-N

Synonyms: 1-(4-hydroxyphenyl)-3-(2,4,6-trihydroxyphenyl)propane-1,3-dione; 2,4,4',6-tetrahydroxydibenzoylmethane; dibenzoylmethane tautomer; naringenin dibenzoylmethane tautomer

MetaCyc CPD-12655

Formed in:
- 2-hydroxynaringenin <=> dibenzoylmethane (rxn45803)
Consumed in:
- 2 H+ + dibenzoylmethane => H2O + 2-Hydroxy-2,3-dihydrogenistein (rxn22050)
- dibenzoylmethane + Glucose => H2O + C-glucosyl-2-hydroxyflavanone (rxn22051)
- UDP-glucose + dibenzoylmethane => UDP + H+ + C-glucosyl-2-hydroxyflavanone (rxn48164)